Organism: Homo sapiens

Subunits:
Interleukin-1 receptor-associated kinase 1 (IRAK1, UniProt P51617), EC 2.7.11.1. Serine/threonine-protein kinase that plays a critical role in initiating innate immune response against foreign pathogens. Involved in Toll-like receptor (TLR) and IL-1R signaling pathways. Is rapidly recruited by MYD88 to the receptor-signaling complex upon TLR activation. Association with MYD88 leads to IRAK1 phosphorylation by IRAK4 and subsequent autophosphorylation and kinase activation. Phosphorylates E3 ubiquitin ligases Pellino proteins (PELI1, PELI2 and PELI3) to promote pellino-mediated polyubiquitination of IRAK1. Then, the ubiquitin-binding domain of IKBKG/NEMO binds to polyubiquitinated IRAK1 bringing together the IRAK1-MAP3K7/TAK1-TRAF6 complex and the NEMO-IKKA-IKKB complex. In turn, MAP3K7/TAK1 activates IKKs (CHUK/IKKA and IKBKB/IKKB) leading to NF-kappa-B nuclear translocation and activation. Alternatively, phosphorylates TIRAP to promote its ubiquitination and subsequent degradation. Phosphorylates the interferon regulatory factor 7 (IRF7) to induce its activation and translocation to the nucleus, resulting in transcriptional activation of type I IFN genes, which drive the cell in an antiviral state. When sumoylated, translocates to the nucleus and phosphorylates STAT3.
Interleukin-1 receptor-associated kinase 3 (IRAK3, UniProt Q9Y616), EC 2.7.11.1. Inhibits dissociation of IRAK1 and IRAK4 from the Toll- like receptor signaling complex by either inhibiting the phosphorylation of IRAK1 and IRAK4 or stabilizing the receptor complex

Enzyme or complex: IRAK1-IRAK3 complex